Type: complex
Organism: Homo sapiens

Targets:
- [this complex] up-regulates Inflammation (phenotype) (indirect). PMID 32133002
- [this complex] up-regulates Pyroptosis (phenotype) (indirect). PMID 30166988
- [this complex] up-regulates the activity of Caspase 1 complex (complex) by cleavage. PMID 30288079

Regulator: NLRP3 inflammasome
Identifier: SIGNOR-C225
Members: CASP1, NLRP3, PYCARD